Organism: Homo sapiens

Regulation collected from pathway and interaction resources:
- CAMK2A (Calcium/calmodulin-dependent protein kinase type II subunit alpha) acts on [this gene product] [PhosphoPoint, PhosphoSite; PMID 8137944]
- CAMK2B (Calcium/calmodulin-dependent protein kinase type II subunit beta) acts on [this gene product] [PhosphoPoint, PhosphoSite; PMID 8137944]
- CAMK2D (Calcium/calmodulin-dependent protein kinase type II subunit delta) acts on [this gene product] [PhosphoPoint, PhosphoSite; PMID 8137944]
- CAMK2G (Calcium/calmodulin-dependent protein kinase type II subunit gamma) acts on [this gene product] [PhosphoPoint, PhosphoSite; PMID 8137944]
- FEV (Protein FEV) induces transcription of [this gene product] [GOA; PMID 25642596]
- MYC (Myc proto-oncogene protein) induces transcription of [this gene product] [DoRothEA-A, HTRI, HTRIdb, RegNetwork, TRED, DoRothEA confidence A; PMID 12695333]
- Phosphorylation at Ser223 by CAMK2A [KEA; PMID 8137944]; CAMK2B [KEA; PMID 8137944]; CAMK2D [KEA; PMID 8137944]; CAMK2G [KEA; PMID 8137944]
- Binding partners, no direction known: [this gene product] [HINT, HPRD; PMID 11461190]

Intercellular roles and location: extracellular, intracellular

Target: QDPR
Identifier: P09417
Protein name: Dihydropteridine reductase